Reaction: 3-beta-D-galactosyl-sn-glycerol + 2 Fatty acid = 1,2-Diacyl-3-beta-D-galactosyl-sn-glycerol + 2 H2O
Not balanced or not checked.

The same reaction in each source database:
- KEGG: 3-beta-D-Galactosyl-sn-glycerol + 2 Fatty acid <=> 1,2-Diacyl-3-beta-D-galactosyl-sn-glycerol + 2 H2O

Names: 1,2-diacyl-3-beta-D-galactosyl-sn-glycerol acylhydrolase; galactolipase
EC numbers: 3.1.1.26 (galactolipase)
Source identifiers: KEGG R04471
MetaNetX MNXR148174
